Pathway: LPS core biosynthesis
Organism: Mannheimia succiniciproducens (strain KCTC 0769BP / MBEL55E)

Class: Bacterial outer membrane biogenesis

Member: 3-deoxy-D-manno-octulosonic acid kinase, gene kdkA (MS1964), UniProt Q65R39, EC 2.7.1.166
  an alpha-Kdo-(2->6)-lipid IVA + ATP = a 4-O-phospho-alpha-Kdo-(2->6)-lipid IVA + ADP + H(+) [RHEA:74271]
  Location: Cell inner membrane; Peripheral membrane protein; Cytoplasmic side
  Evidence for the pathway: by sequence model
